Pathway: L-lysine biosynthesis via AAA pathway
Organism: Aspergillus fumigatus (strain ATCC MYA-4609 / CBS 101355 / FGSC A1100 / Af293) (Neosartorya fumigata)

Class: Amino-acid biosynthesis

Sub-pathway: L-alpha-aminoadipate from 2-oxoglutarate
Step 2 of 5: Aconitate hydratase, mitochondrial, gene acoA, UniProt Q4WLN1, EC 4.2.1.3, 4.2.1.-
  citrate = D-threo-isocitrate [RHEA:10336] PMID:23106124
  (2R)-homocitrate = cis-homoaconitate + H2O [RHEA:26101] PMID:23106124
  Cofactors: [4Fe-4S] cluster
  Location: Mitochondrion
Step 3 of 5: Homoaconitase, mitochondrial, gene lys4, UniProt Q4WUL6, EC 4.2.1.36
  (2R,3S)-homoisocitrate = cis-homoaconitate + H2O [RHEA:15485]
  Cofactors: [4Fe-4S] cluster
  Location: Mitochondrion
